CDH6: pathway-derived functional interactions
Reactome functional interaction network. Organism: Homo sapiens.

- CDH6 is acted on by [catalysis, same complex, shared input] CTNNB1.
- CDH6 is functionally linked, without direction, to [same complex, shared input] ACTA1, ACTA2, ACTB, ACTBL2, ACTC1, ACTG1, ACTG2, CTNNA1, CTNNA2, CTNND1, JUP.
- CDH6 is functionally linked, without direction, to [same complex] CTNNA3, CTNNAL1.
- CDH6 is functionally linked, without direction, to [shared input] CDH1, CDH10, CDH11, CDH12, CDH13, CDH15, CDH16, CDH17, CDH18, CDH19, CDH20, CDH22, CDH23, CDH24, CDH3, CDH4, CDH5, CDH7, CDH8, CDH9, CDHR1, CDHR2, CELSR1, CELSR2, CELSR3, DCHS1, FAT1, FAT2, PCDH1, PCDH10, PCDH11X, PCDH11Y, PCDH12, PCDH15, PCDH20, PCDH7, PCDH8, PCDH9, PCDHA1, PCDHA10, PCDHA11, PCDHA12, PCDHA13, PCDHA2, PCDHA3, PCDHA4, PCDHA5, PCDHA6, PCDHA7, PCDHA8, PCDHA9, PCDHAC1, PCDHAC2, PCDHB1, PCDHB10, PCDHB11, PCDHB12, PCDHB13, PCDHB14, PCDHB15, PCDHB16, PCDHB2, PCDHB3, PCDHB4, PCDHB5, PCDHB6, PCDHB7, PCDHB8, PCDHGA1, PCDHGA10, PCDHGA11, PCDHGA12, PCDHGA2, PCDHGA3, PCDHGA5, PCDHGA6, PCDHGA7, PCDHGA8, PCDHGB1, PCDHGB2, PCDHGB4, PCDHGB6, PCDHGB7, PCDHGC3, PCDHGC4, PCDHGC5.